Possible Homo sapiens genes, matched automatically to the figure's text: CCND1, LEF1, WNT4, CTNNB1, LRP5

Caption: Proposed model. Cripto-1 ablation disrupts alveolar development in the mouse mammary gland through a progesterone receptor (PR)–mediated pathway. Progesterone regulates expression of paracrine effectors, such as receptor activator for NF-κB ligand (RANKL), Wnt4, and Cripto-1. Cripto-1 expression also regulates Wnt/β-catenin signaling, which, in turn, can regulate Cripto-1 expression (feed-forward loop). Cripto and PR regulate the expression of each other in a progesterone-dependent manner in a dual feed-forward loop. Cripto-1 can affect the ratio of RANK/RANKL, and RANKL through RANK can stimulate NF-κB activation. Both PR and activated NF-κB can enhance cyclin D1. Boldfaced signaling components represent data from herein. CR, Cripto; ER, estrogen receptor; FZ, frizzled; sCR, secreted Cripto.
Paper: Cripto-1 Ablation Disrupts Alveolar Development in the Mouse Mammary Gland through a Progesterone Receptor–Mediated Pathway. Malgorzata Klauzinska, et al. Am J Pathol. 2015 Nov;185(11):2907-2922. PMC4630171, F12
Pathway figure: Proposed model
